ATP:S5-methyl-5-thio-D-ribose 1-phosphotransferase
KEGG reaction R04143

## Equation
ATP + 5-Methylthio-D-ribose <=> ADP + S-Methyl-5-thio-D-ribose 1-phosphate

## Compounds
  ATP (C00002, C10H16N5O13P3)
  ADP (C00008, C10H15N5O10P2)
  5-Methylthio-D-ribose (C03089, C6H12O4S)
  S-Methyl-5-thio-D-ribose 1-phosphate (C04188, C6H13O7PS)

## Substrate-product pairs
  ATP / ADP (RC00002)
  5-Methylthio-D-ribose / S-Methyl-5-thio-D-ribose 1-phosphate (RC00078)

## Pathways
  Cysteine and methionine metabolism (map00270)
  Metabolic pathways (map01100)

## Modules
  Methionine salvage pathway (M00034)

## Enzymes
  S-methyl-5-thioribose kinase (EC 2.7.1.100)

## Orthologs
  5-methylthioribose kinase (mtnK, K00899): Arabidopsis MTK

## Cross-references
  RHEA: 22315
